PTPDC1 (Homo sapiens): relations recorded in Comparative Toxicogenomics Database
Gene-to-gene relations here were derived automatically, often by joining two papers through a shared chemical. They need not mean that one gene acts on the other.

PTPDC1 has its expression controlled by NOG [PMID 27188386].
PTPDC1 has its state changed by CXCL8 [PMID 25435355, 28238931]; HSPA1A [PMID 25435355, 31730894].
PTPDC1 is affected by 2,3,7,8-tetrachlorodibenzodioxine [PMID 21570461, 22574217]; 5-aza-2'-deoxycytidine [PMID 23300844]; Arsenic Trioxide [PMID 20458559]; CGP 52608 [PMID 28238834]; Copper [PMID 20971185]; FR900359 [PMID 37730182]; all-trans-retinoic acid [PMID 33167477]; avobenzone [PMID 31016361]; benzo[a]pyrene [PMID 19770486, 22228805, 25435355, 27901495, 30453624]; bisphenol A [PMID 31601247]; caffeine [PMID 35688186]; cisplatin [PMID 23300844]; cyclosporin A [PMID 20106945, 25562108, 27989131]; dorsomorphin [PMID 27188386]; doxorubicin [PMID 29803840]; fulvestrant [PMID 31601247]; leflunomide [PMID 28988120]; paracetamol [PMID 22230336, 33387578]; perfluorooctanoic acid [PMID 36326898]; phenylmercury acetate [PMID 26272509, 27188386]; sodium arsenite [PMID 34032870]; thapsigargin [PMID 22378314]; trichostatin A [PMID 24935251]; tunicamycin [PMID 22378314]; valproic acid [PMID 23179753, 24935251, 25979313, 29154799].
PTPDC1 is in a complex with RORA.